Agps, alkylglycerone phosphate synthase (Mus musculus)

Lipid-related gene in the LIPID MAPS Proteome Database (LMP005283). Gene ID 228061. UniProt Q8C0I1.

Synonyms: 5832437L22; 9930035G10Rik; AW123847; Adaps; Adas; Adhaps; Adps; Aldhpsy; bs2
Map Location: 2 C3 2
GO function: alkylglycerone-phosphate synthase activity (IEA); flavin adenine dinucleotide binding (IEA); UDP-N-acetylmuramate dehydrogenase activity (IEA)
GO process: lipid biosynthetic process (IEA)
GO component: mitochondrion (IDA); nucleolus (IEA); peroxisomal membrane (IEA)
Domains: Alkyldihydroxyacetonephosphate synthase; CO dehydrogenase flavoprotein-like, FAD-binding, subdomain 2; FAD linked oxidase, N-terminal; FAD-binding, type 2; FAD-binding, type 2, subdomain 1; FAD-linked oxidase, C-terminal; FAD-linked oxidase-like, C-terminal